Organism: Halothermothrix orenii (strain H 168 / OCM 544 / DSM 9562)

Member: Formate--tetrahydrofolate ligase, gene fhs (Hore_00600), UniProt B8D067, EC 6.3.4.3
  (6S)-5,6,7,8-tetrahydrofolate + formate + ATP = (6R)-10-formyltetrahydrofolate + ADP + phosphate [RHEA:20221]
  Evidence for the pathway: by sequence model
Member: Bifunctional protein FolD, gene folD (Hore_06480), UniProt B8D2H8, EC 1.5.1.5, 3.5.4.9
  (6R)-5,10-methylene-5,6,7,8-tetrahydrofolate + NADP(+) = (6R)-5,10-methenyltetrahydrofolate + NADPH [RHEA:22812]
  (6R)-5,10-methenyltetrahydrofolate + H2O = (6R)-10-formyltetrahydrofolate + H(+) [RHEA:23700]
  Evidence for the pathway: by sequence model
Member: Serine hydroxymethyltransferase, gene glyA (Hore_16130), UniProt B8CYJ3, EC 2.1.2.1
  (6R)-5,10-methylene-5,6,7,8-tetrahydrofolate + glycine + H2O = (6S)-5,6,7,8-tetrahydrofolate + L-serine [RHEA:15481]
  Cofactors: pyridoxal 5'-phosphate
  Location: Cytoplasm
  Evidence for the pathway: by sequence model

Pathway: tetrahydrofolate interconversion (one-carbon metabolism) in Halothermothrix orenii (strain H 168 / OCM 544 / DSM 9562).
